A mathematical model

Compartments: Ca_store; C; EX; M; ERM

Species
- IP3_pipette [EX]: initial 0
- PI4P_M [M]: initial 4000
- PH_YFP_PIP2_M [M]: initial 0
- KCNQ_M [M]: initial 4
- inactiveIP3R [ERM]: initial 0
- IP3_PH_YFP_C [C]: initial 0
- PI_M [M]: initial 140000
- RLG_GDP_M [M]: initial 0
- RL_M [M]: initial 0
- GaGTP_PLC_M [M]: initial 0
- GaGTP_M [M]: initial 0
- RLGbeta_M [M]: initial 0
- Gbeta_M [M]: initial 0
- C1_dom_C [C]: initial 0
- K_C [C]: initial 100000
- Ca_C [C]: initial 0.13
- RGbeta_M [M]: initial 0
- R_M [M]: initial 500
- noninactiveIP3R [ERM]: initial 1
- boundPIP2_M [M]: initial (( - 1.0 + foldPIP2) * PIP2_M)
- IP3_LibraVIII_C [C]: initial 0
- LibraVIII_C [C]: initial 0
- G_GDP_M [M]: initial 40
- RG_GDP_M [M]: initial 0
- Ga_GDP_M [M]: initial 0
- DAG_M [M]: initial 13
- oxoM_EX [EX]: initial 0
- PA_2AG_M [M]: initial 0
- PLC_M [M]: initial 10
- PH_YFP_C [C]: initial 0
- PIP2_M [M]: initial 5000
- OxoM_conc_EX [EX]: initial 10
- Ca_Fura4F_C [C]: initial 0
- Ca_Ca_store [Ca_store]: initial 400
- Fura4F_C [C]: initial 0
- IP3_C [C]: initial 0.02
- Palk_C1 [C]: initial 1
- Palk_C2 [C]: initial 0
- Palk_C3 [C]: initial 0
- Palk_O4 [C]: initial 0
- C1_DAG_M [M]: initial 0
- GaGDP_PLC_M [M]: initial 0
- K_EX [EX]: initial 0
- KCNQ_PIP2_M [M]: initial 0
- PIP3 [M]: initial 1338
- PI3_4_P2 [M]: initial 1200
- TAPP1_dom_C [C]: initial 0
- TAPP1_PI34P2_M [M]: initial 0
- PH_Btk_dom_C [C]: initial 0
- PH_Btk_PIP3_M [M]: initial 0
- P4M_dom_C [C]: initial 0
- P4M_PI4P_M [M]: initial 0
- PI4P_VSPbound [M]: initial 0

Reactions
1. Cabind_Fura4F: Fura4F_C [C] + Ca_C [C] <=> Ca_Fura4F_C [C]
   rate = (((Kf * Fura4F_C) * Ca_C) - (Kr * Ca_Fura4F_C))
   with Kf = speed_Ca_Fura4F s-1.uM-1, Kr = (speed_Ca_Fura4F * kd_Fura4F) s-1, speed_Ca_Fura4F = 10 uM-1.s-1, kd_Fura4F = 0.77 uM
   in C
2. IP3_LibraVIII: LibraVIII_C [C] + IP3_C [C] <=> IP3_LibraVIII_C [C]
   rate = (((Kf * LibraVIII_C) * IP3_C) - (Kr * IP3_LibraVIII_C))
   with Kf = speed_LibraVIII s-1.uM-1, Kr = (speed_LibraVIII * KD_LibraVIII) s-1, speed_LibraVIII = 1 uM-1.s-1, KD_LibraVIII = 0.5 uM
   in C
3. PLC_on_PI4P: PI4P_M [M] <=> DAG_M [M]
   modifier: GaGTP_PLC_M [M] (raises the rate)
   rate = (PI4P_M * PLC_efficiency_PIP * (PLC_basal + (GaGTP_PLC_M * K_plc)))
   with PLC_efficiency_PIP = 1 1
   in M
4. NE_RG: RG_GDP_M [M] <=> GaGTP_M [M] + RGbeta_M [M]
   rate = ((Kf * RG_GDP_M) - ((Kr * GaGTP_M) * RGbeta_M))
   with Kf = 1.5e-05 s-1, Kr = 0 um2.s-1.molecules-1
   in M
5. L1: oxoM_EX [EX] + R_M [M] <=> RL_M [M]
   rate = (((Kf * oxoM_EX) * R_M) - (Kr * RL_M))
   with Kf = KfL1 s-1.uM-1, Kr = KrL1 s-1
   in M
6. h_reaction_IP3Rinactivation: noninactiveIP3R [ERM] <=> inactiveIP3R [ERM]
   modifier: Ca_C [C]
   rate = - ((KD_inh_Ca_IP3R - ((Ca_C + KD_inh_Ca_IP3R) * h)) * Kon_Ca_IP3R)
   with KD_inh_Ca_IP3R = 0.2 uM, Kon_Ca_IP3R = 2.7 molecules.um-2.uM-1.s-1
   in ERM
7. PIP5K_5Pase: PI4P_M [M] <=> PIP2_M [M]
   rate = ((Kf * PI4P_M) - (Kr * PIP2_M))
   with Kf = (0.625 * foldPIP2) s-1, Kr = (0.45 * foldPIP2) s-1
   in M
8. NE_G: G_GDP_M [M] <=> GaGTP_M [M] + Gbeta_M [M]
   rate = ((Kf * G_GDP_M) - ((Kr * GaGTP_M) * Gbeta_M))
   with Kf = 1.5e-05 s-1, Kr = 0 um2.s-1.molecules-1
   in M
9. GTPase_Ga: GaGTP_M [M] <=> Ga_GDP_M [M]
   rate = (Kf * GaGTP_M)
   with Kf = 0.026 s-1
   in M
10. IP3deg_Palk: IP3_C [C] => (nothing)
   modifier: Ca_C [C]
   rate = (Kf * IP3_C)
   with Kf = (r_Palk_IP3ase * (k5P + (k3K * Ca_C * Ca_C / ((Ca_C * Ca_C) + (kdeg * kdeg))))) s-1, Kr = 0 uM.s-1, k3K = 40 s-1, r_Palk_IP3ase = 0 1, k5P = 0.005 s-1, kdeg = 0.4 uM
   in C
11. r12: Palk_C1 [C] <=> Palk_C2 [C]
   modifier: IP3_C [C]
   rate = ((Kf * Palk_C1) - (Kr * Palk_C2))
   with Kf = (q12 * perms2pers) s-1, Kr = (q21 * perms2pers) s-1, q12 = 0.74 1, q21 = ((VP21 / (1.0 + (kp21 * (IP3_nM ^ 3.0)))) + bp21) 1, VP21 = 0.0949 1, IP3_nM = (IP3_C * uM2nM) 1, bp21 = 0.11 1, kp21 = 5e-10 1
   in C
12. r23: Palk_C2 [C] <=> Palk_C3 [C]
   modifiers: IP3_C [C], Ca_C [C]
   rate = ((Kf * Palk_C2) - (Kr * Palk_C3))
   with Kf = (q23 * perms2pers) s-1, Kr = (q32 * perms2pers) s-1, q23 = (alpha23 * p23 * P23) 1, q32 = (alpha32 * p32 * P32) 1, p32 = (((V32 / ((k32 ^ 3.0) + (Ca_nM ^ 3.0))) + b32) * ((Vm32 * (Ca_nM ^ 7.0) / ((km32 ^ 7.0) + (Ca_nM ^ 7.0))) + bm32)) 1, P32 = ((VP32 * (IP3_nM ^ 3.0) / (1.0 + (kp32 * (IP3_nM ^ 3.0)))) + bp32) 1, alpha32 = 50 1, VP32 = 3e-12 1, IP3_nM = (ip3_Palk_scale_factor * IP3_C * uM2nM) 1, bp32 = 0 1, kp32 = 1.5e-10 1, b32 = 0.005 1, km32 = 150 1, V32 = 7e+06 1, bm32 = 0.03 1, k32 = 520 1, Ca_nM = (Ca_C * uM2nM) 1, Vm32 = 1.06 1, p23 = (a23 - (((V23 / ((k23 ^ 2.0) + (Ca_nM ^ 2.0))) + b23) * ((Vm23 * (Ca_nM ^ 5.0) / ((km23 ^ 5.0) + (Ca_nM ^ 5.0))) + bm23))) 1, P23 = ((VP23 / (1.0 + (kp23 * (IP3_nM ^ 3.0)))) + bp23) 1, alpha23 = 1000 1, bp23 = 0.001 1, VP23 = 0.162 1, kp23 = 5e-09 1, Vm23 = 0.3545 1, km23 = 72 1, b23 = 2.2 1, bm23 = 0.042 1, a23 = 0.977517 1, V23 = 1.08e-06 1, k23 = 2000 1, ip3_Palk_scale_factor = 1 1
   in C
13. r24: Palk_C2 [C] <=> Palk_O4 [C]
   rate = ((Kf * Palk_C2) - (Kr * Palk_O4))
   with Kf = q24 s-1, Kr = q42 s-1, q24 = (7.84 * perms2pers) s-1, q42 = (3.6 * perms2pers) s-1
   in C
14. PIP2_buffering: PIP2_M [M] <=> boundPIP2_M [M]
   rate = ((Kf * PIP2_M) - (Kr * boundPIP2_M))
   with Kf = (( - 1.0 + foldPIP2) * speed_buffering) s-1, Kr = speed_buffering s-1, speed_buffering = 1000 s-1
   in M
15. L2beta: oxoM_EX [EX] + RGbeta_M [M] <=> RLGbeta_M [M]
   rate = (((Kf * oxoM_EX) * RGbeta_M) - (Kr * RLGbeta_M))
   with Kf = KfL2 s-1.uM-1, Kr = KrL2 s-1
   in M
16. NE_RLG: RLG_GDP_M [M] <=> RLGbeta_M [M] + GaGTP_M [M]
   rate = (Kf * RLG_GDP_M)
   with Kf = 0.65 s-1
   in M
17. NE_GaP: GaGDP_PLC_M [M] <=> GaGTP_PLC_M [M]
   rate = (4.7 * GaGDP_PLC_M)
   in M
18. PH_YFP_PIP2: PIP2_M [M] + PH_YFP_C [C] <=> PH_YFP_PIP2_M [M]
   rate = (((Kf * PIP2_M) * PH_YFP_C) - (Kr * PH_YFP_PIP2_M))
   with Kf = speed_PH_PIP2 s-1.uM-1, Kr = (KD_PH_PIP2 * speed_PH_PIP2) s-1
   in M
19. VSP: PIP2_M [M] <=> PI4P_M [M]
   rate = ((Kf * PIP2_M) - (Kr * PI4P_M))
   with Kf = (kVSP * VSP_conc) s-1, Kr = 0 s-1, kVSP = (VSPmax / (1.0 + exp((1.4 * qKT * (V - Vhalf))))) s-1, Vhalf = 0.095 V, V = (Vhold + (( - Vhold + Vcommand) * (t > VSP_start) * (t < VSP_end))) V, VSPmax = (8.0 * ((t > VSP_start) * (t < VSP_end))) s-1, qKT = -40.5898 A.s3.kg-1.m-2, VSP_end = 52 s, VSP_start = 50 s
   in M
20. G1beta: Gbeta_M [M] + R_M [M] <=> RGbeta_M [M]
   rate = (((Kf * Gbeta_M) * R_M) - (Kr * RGbeta_M))
   with Kf = KfG1 um2.s-1.molecules-1, Kr = KrG1 s-1
   in M
21. DAGPase: DAG_M [M] <=> PA_2AG_M [M]
   rate = (Kf * DAG_M)
   with Kf = 0.05 s-1
   in M
22. PI4K_4Pase: PI_M [M] <=> PI4P_M [M]
   rate = ((Kf * PI_M) - (Kr * PI4P_M))
   with Kf = (foldPIP2 * k4K_max) s-1, Kr = 0.003 s-1, k4K_max = 2.9e-05 s-1
   in M
23. PH_YFP_IP3: IP3_C [C] + PH_YFP_C [C] <=> IP3_PH_YFP_C [C]
   rate = (((Kf * IP3_C) * PH_YFP_C) - (Kr * IP3_PH_YFP_C))
   with Kf = speed_PH_IP3 s-1.uM-1, Kr = (KD_PH_IP3 * speed_PH_IP3) s-1
   in C
24. IP3Pase_FDH: IP3_C [C] => (nothing)
   rate = (K_IP3ase * IP3_C)
   with K_IP3ase = (0.08 * r_FDH_IP3ase) s-1, r_FDH_IP3ase = 1 s-1
   in C
25. G2beta: Gbeta_M [M] + RL_M [M] <=> RLGbeta_M [M]
   rate = (((Kf * Gbeta_M) * RL_M) - (Kr * RLGbeta_M))
   with Kf = KfG2 um2.s-1.molecules-1, Kr = KrG2 s-1
   in M
26. PLCdiss: GaGDP_PLC_M [M] <=> Ga_GDP_M [M] + PLC_M [M]
   rate = ((Kf * GaGDP_PLC_M) - ((Kr * Ga_GDP_M) * PLC_M))
   with Kf = 0.71 s-1, Kr = 0 um2.s-1.molecules-1
   in M
27. L2: oxoM_EX [EX] + RG_GDP_M [M] <=> RLG_GDP_M [M]
   rate = (((Kf * oxoM_EX) * RG_GDP_M) - (Kr * RLG_GDP_M))
   with Kf = KfL2 s-1.uM-1, Kr = KrL2 s-1
   in M
28. PLCassoc: PLC_M [M] + GaGTP_M [M] <=> GaGTP_PLC_M [M]
   rate = (((Kf * PLC_M) * GaGTP_M) - (Kr * GaGTP_PLC_M))
   with Kf = 1 um2.s-1.molecules-1, Kr = 0 s-1
   in M
29. G1: G_GDP_M [M] + R_M [M] <=> RG_GDP_M [M]
   rate = (((Kf * G_GDP_M) * R_M) - (Kr * RG_GDP_M))
   with Kf = KfG1 um2.s-1.molecules-1, Kr = KrG1 s-1
   in M
30. PIP2bindKCNQ: KCNQ_M [M] + PIP2_M [M] <=> KCNQ_PIP2_M [M]
   rate = ((Kf * PIP2_M * KCNQ_M) - (Kr * KCNQ_PIP2_M))
   with Kr = (KD_PIP2_KCNQ * Kf) s-1, Kf = speed_PIP2_KCNQ um2.molecules-1.s-1, KD_PIP2_KCNQ = KA_PIP2_KCNQ molecules.um-2, KA_PIP2_KCNQ = 2000 molecules.um-2, speed_PIP2_KCNQ = 0.05 um2.molecules-1.s-1
   in M
31. PIP2hydr: PIP2_M [M] <=> DAG_M [M] + IP3_C [C]
   modifier: GaGTP_PLC_M [M] (raises the rate)
   rate = (PIP2_M * (PLC_basal + (K_plc * foldPIP2 * GaGTP_PLC_M)))
   in M
32. IP3_dialysis: IP3_pipette [EX] <=> IP3_C [C]
   rate = ((Kf * IP3_pipette) - (Kr * IP3_C))
   with Kf = (0.015 * (t > start) * k_pipette) molecules.um-2.s-1.uM-1, Kr = (0.015 * (t > start) * k_pipette) molecules.um-2.s-1.uM-1, k_pipette = 0 s-1
   in M
33. GTPase_GaP: GaGTP_PLC_M [M] <=> GaGDP_PLC_M [M]
   rate = (15.0 * GaGTP_PLC_M)
   in M
34. Oxo_appl: OxoM_conc_EX [EX] <=> oxoM_EX [EX]
   rate = ((Kf * OxoM_conc_EX) - (Kr * oxoM_EX))
   with Kf = (50.0 * (t > start) * (t < end)) s-1, Kr = (50.0 * (t > end)) s-1
   in EX
35. G2: G_GDP_M [M] + RL_M [M] <=> RLG_GDP_M [M]
   rate = (((Kf * G_GDP_M) * RL_M) - (Kr * RLG_GDP_M))
   with Kf = KfG2 um2.s-1.molecules-1, Kr = KrG2 s-1
   in M
36. reconstitution: Gbeta_M [M] + Ga_GDP_M [M] <=> G_GDP_M [M]
   rate = (Kf * Gbeta_M * Ga_GDP_M)
   with Kf = 1 um2.molecules-1.s-1
   in M
37. C1bindDAG: C1_dom_C [C] + DAG_M [M] <=> C1_DAG_M [M]
   rate = (((Kf * C1_dom_C) * DAG_M) - (Kr * C1_DAG_M))
   with Kf = speed_DAG_C1 s-1.uM-1, Kr = (KD_DAG_C1 * speed_DAG_C1) s-1
   in M
38. VSP_PIP3: PIP3 [M] <=> PI3_4_P2 [M]
   rate = ((Kf * PIP3) - (Kr * PI3_4_P2))
   with Kf = (kVSP_PIP3 * VSP_conc) s-1, Kr = 0 s-1, kVSP_PIP3 = (VSP_PIP3max / (1.0 + exp((1.4 * qKT * (V - Vhalf_PIP3))))) s-1, VSP_PIP3max = (2.0 * ((t > VSP_start) * (t < VSP_end))) s-1, V = (Vhold + (( - Vhold + Vcommand) * (t > VSP_start) * (t < VSP_end))) V, Vhalf_PIP3 = 0.095 V, VSP_end = 52 s, VSP_start = 50 s, qKT = -40.5898 A.s3.kg-1.m-2
   in M
39. PI3K_PTEN: PIP2_M [M] <=> PIP3 [M]
   rate = ((Kf * PIP2_M) - (Kr * PIP3))
   with Kf = 0.354545 s-1, Kr = (0.45 * foldPIP2) s-1
   in M
40. TAPP1_binding: PI3_4_P2 [M] + TAPP1_dom_C [C] <=> TAPP1_PI34P2_M [M]
   rate = (((Kf * PI3_4_P2) * TAPP1_dom_C) - (Kr * TAPP1_PI34P2_M))
   with Kf = speed_TAPP1_PI34P2 s-1.uM-1, Kr = (KD_TAPP1_PI34P2 * speed_TAPP1_PI34P2) s-1, speed_TAPP1_PI34P2 = 1 s-1.uM-1, KD_TAPP1_PI34P2 = 0.1 uM
   in M
41. PH_Btk_binding: PH_Btk_dom_C [C] + PIP3 [M] <=> PH_Btk_PIP3_M [M]
   rate = (((Kf * PH_Btk_dom_C) * PIP3) - (Kr * PH_Btk_PIP3_M))
   with Kf = speed_PH_Btk_PIP3 s-1.uM-1, Kr = (KD_PH_Btk * speed_PH_Btk_PIP3) s-1, speed_PH_Btk_PIP3 = 1 s-1.uM-1, KD_PH_Btk = 0.3 uM
   in M
42. PI3K_on_PIP4P: PI3_4_P2 [M] <=> PI4P_M [M]
   rate = ((Kf * PI3_4_P2) - (Kr * PI4P_M))
   with Kf = (7.5E-4 * foldPIP2) s-1, Kr = 0.00075 s-1
   in M
43. P4M_PI4P_binding: P4M_dom_C [C] + PI4P_M [M] <=> P4M_PI4P_M [M]
   rate = (((Kf * P4M_dom_C) * PI4P_M) - (Kr * P4M_PI4P_M))
   with Kf = speed_P4M_PI4P s-1.uM-1, Kr = (KD_P4M_PI4P * speed_P4M_PI4P) s-1, speed_P4M_PI4P = 1 s-1.uM-1, KD_P4M_PI4P = 1.5 uM
   in M
44. VSP_5P_PIP3: PIP3 [M] <=> PIP2_M [M]
   rate = ((Kf * PIP3) - (Kr * PIP2_M))
   with Kf = (kVSP_5P_PIP3 * VSP_conc) s-1, Kr = 0 s-1, kVSP_5P_PIP3 = (VSP_5P_PIP3max / (1.0 + exp((1.4 * qKT * (V - Vhalf_PIP3))))) s-1, V = (Vhold + (( - Vhold + Vcommand) * (t > VSP_start) * (t < VSP_end))), Vhalf_PIP3 = 0.095, VSP_5P_PIP3max = (44.0 * ((t > VSP_start) * (t < VSP_end))) s-1, VSP_end = 52 s, VSP_start = 50 s, Vhold = -0.1
   in M
45. PIPKIgamma_PIP: PI4P_M [M] <=> PIP2_M [M]
   rate = ((Kf * PI4P_M) - (Kr * PIP2_M))
   with Kf = (kPIPKIgamma * foldPIP2) s-1, Kr = 0 s-1, kPIPKIgamma = (PIPKIgamma_max / (1.0 + exp((1.56 * qKT * (V - Vhalf))))) s-1, PIPKIgamma_max = (0.0 * ((t > VSP_start) * (t < VSP_end))) s-1, Vhalf = 0.057 V, V = (Vhold + (( - Vhold + Vcommand) * (t > VSP_start) * (t < VSP_end))) V, qKT = -40.5898 A.s3.kg-1.m-2, VSP_end = 52 s, VSP_start = 50 s, Vhold = -0.1 V
   in M
46. PIPKIgamma_PI34P2: PI3_4_P2 [M] <=> PIP3 [M]
   rate = ((Kf * PI3_4_P2) - (Kr * PIP3))
   with Kf = (kPIPKIgamma_PI34P2 * foldPIP2) s-1, Kr = 0 s-1, kPIPKIgamma_PI34P2 = (PIPKIgamma_PI34P2_max / (1.0 + exp((1.56 * qKT * (V - Vhalf))))) s-1, Vhalf = 0.057 V, V = (Vhold + (( - Vhold + Vcommand) * (t > VSP_start) * (t < VSP_end))) V, PIPKIgamma_PI34P2_max = (0.0 * ((t > VSP_start) * (t < VSP_end))) s-1, VSP_end = 52 s, VSP_start = 50 s, qKT = -40.5898 A.s3.kg-1.m-2
   in M
47. VSP_PI34P2: PI3_4_P2 [M] <=> PI4P_VSPbound [M]
   rate = ((Kf * PI3_4_P2) - (Kr * PI4P_VSPbound))
   with Kf = (kVSP_PI34P2 * VSP_conc) s-1, Kr = 0 s-1, kVSP_PI34P2 = (VSP_PI34P2max / (1.0 + exp((1.4 * qKT * (V - Vhalf_PI34P2))))) s-1, Vhalf_PI34P2 = 0.095 V, V = (Vhold + (( - Vhold + Vcommand) * (t > VSP_start) * (t < VSP_end))) V, VSP_PI34P2max = (0.15 * ((t > VSP_start) * (t < VSP_end))) s-1, qKT = -40.5898 A.s3.kg-1.m-2, VSP_end = 52 s, VSP_start = 50 s
   in M
48. PI4P_VSPbound_release: PI4P_VSPbound [M] <=> PI4P_M [M]
   rate = ((Kf * PI4P_VSPbound) - (Kr * PI4P_M))
   with Kf = (5.0 * (t > VSP_end3)) s-1, Kr = 0 s-1, VSP_end3 = 52.05 s
   in M
49. RyR_Palk: Ca_C [C] <=> Ca_Ca_store [Ca_store]
   rate = - (r_Palk * Palk_kRyR * PRyR * (Ca_Ca_store - Ca_C))
   with Palk_kRyR = 0.01 um.s-1, PRyR = (winf * (1.0 + ((Ca_C ^ 3.0) / (Kb ^ 3.0))) / (1.0 + ((Ka ^ 4.0) / (Ca_C ^ 4.0)) + ((Ca_C ^ 3.0) / (Kb ^ 3.0)))) 1, Ka = 0.372 uM, Kb = 0.636 uM, winf = ((1.0 + ((Ka ^ 4.0) / (Ca_C ^ 4.0)) + ((Ca_C ^ 3.0) / (Kb ^ 3.0))) / (1.0 + (1.0 / Kc) + ((Ka ^ 4.0) / (Ca_C ^ 4.0)) + ((Ca_C ^ 3.0) / (Kb ^ 3.0)))) 1, Kc = 0.0057 1
   in ERM
50. leak_Palk: Ca_C [C] <=> Ca_Ca_store [Ca_store]
   rate = - (r_Palk * Palk_ker * (Ca_Ca_store - Ca_C))
   with Palk_ker = 0.0001554 um.s-1
   in ERM
51. SERCA_Palk: Ca_C [C] <=> Ca_Ca_store [Ca_store]
   rate = (Palk_Vserca * r_Palk * (Ca_C ^ 2.0) / ((Kserca ^ 2.0) + (Ca_C ^ 2.0)))
   with Palk_Vserca = 1e-12 uM.um.s-1, Kserca = 0.4 uM
   in ERM
52. KCNQ2/3: K_EX [EX] <=> K_C [C]
   modifier: KCNQ_PIP2_M [M]
   rate = 0.0
   with carrierValence = 1 1, Popen = 0.5 1, surface = 1500 um2, drivingf = 0.055 V, Hill_gating = 2 1, conductance = 6.5 1.0E-12 S
   in M
53. ER_leak_flux_FDH: Ca_C [C] <=> Ca_Ca_store [Ca_store]
   rate = - (r_FDH * vL * (1.0 - (Ca_C / Ca_Ca_store)) * r_FDH)
   with vL = 0 uM.um.s-1
   in ERM
54. IP3R_flux_FDH: Ca_C [C] <=> Ca_Ca_store [Ca_store]
   modifier: IP3_C [C]
   rate = - (r_FDH * Jmax2 * (1.0 - (Ca_C / Ca_Ca_store)) * pow((h * IP3_C * Ca_C / (IP3_C + KD_IP3_IP3R) / (Ca_C + KD_act_Ca_IP3R)),3.0))
   with Jmax2 = 200 uM.um.s-1
   in ERM
55. SERCA_flux_FDH: Ca_C [C] <=> Ca_Ca_store [Ca_store]
   rate = (r_FDH * vP * (Ca_C ^ 2.0) / ((kP ^ 2.0) + (Ca_C ^ 2.0)))
   with kP = 1.3 uM, vP = 0.3 uM.um.s-1
   in ERM
56. IP3R_Palk: Ca_C [C] <=> Ca_Ca_store [Ca_store]
   modifier: Palk_O4 [C]
   rate = - (r_Palk * Palk_kIP3R * Palk_O4 * removeuM * (Ca_Ca_store - Ca_C))
   with Palk_kIP3R = 0.04 um.s-1
   in ERM

Parameters
KfL1 = (KrL1 / KL1) uM-1.s-1; KrL1 = 5.55556 s-1; KfG1 = (0.1 * KfG2) um2.molecules-1.s-1; KfG2 = 0.0026666 um2.molecules-1.s-1; KrG2 = 0.68 s-1; KfL2 = KfL1 uM-1.s-1; KrL2 = (KL2 * KfL2) s-1; allRL = (RL_M + RLG_GDP_M + RLGbeta_M) molecules.um-2; KrG1 = (KfG1 * KG1) s-1; alpha = 100 1; KL1 = 2 uM; KL2 = (KL1 / alpha) uM
KG1 = (KG2 * alpha) molecules.um-2; KG2 = (KrG2 / KfG2) molecules.um-2; allRGbeta = (RG_GDP_M + RLG_GDP_M + RLGbeta_M + RGbeta_M) molecules.um-2; allGabg = (G_GDP_M + RG_GDP_M + RLG_GDP_M) molecules.um-2; allGaPLC = (GaGTP_PLC_M + GaGDP_PLC_M) molecules.um-2; allPIP2M = (PIP2_M + KCNQ_PIP2_M + PH_YFP_PIP2_M + boundPIP2_M) molecules.um-2; allPH_cytoplasm = (PH_YFP_C + IP3_PH_YFP_C) uM; speed_PH_PIP2 = 1 uM-1.s-1; KD_PH_PIP2 = 2 uM; speed_PH_IP3 = 10 uM-1.s-1; KD_PH_IP3 = 0.1 uM; K_plc = 0.2 um2.molecules-1.s-1
PLC_basal = 0 s-1; start = 0 s; end = 0 s; foldPIP2 = 3 1; KD_act_Ca_IP3R = 0.2 uM; KD_IP3_IP3R = 0.1 uM; IP3R = pow((h * IP3_C * Ca_C / (IP3_C + KD_IP3_IP3R) / (Ca_C + KD_act_Ca_IP3R)),3.0) 1; KD_DAG_C1 = 0.2 uM; speed_DAG_C1 = 10 uM-1.s-1; activePKC = (DAG_M * PIP2_M / ((DAG_M + (1000.0 * KD_DAG_C1)) * (PIP2_M + (1000.0 * KD_PH_PIP2)))) 1; h = (noninactiveIP3R / (noninactiveIP3R + inactiveIP3R)) 1; stim_4k = (stim_4k_max / (1.0 + exp( - (277.77777777777777 * ( - 0.0175 + OxoMforKinases))))) s-1
stim_4k_max = 0.0023647 s-1; stim_5K_max = 0.1819 s-1; stim_5k = (stim_5K_max / (1.0 + exp( - (277.77777777777777 * ( - 0.0175 + OxoMforKinases))))) s-1; tau_stim_onset = 1 s; tau_stim_recovery = 5 s; k5k_base = 0.0181 s-1; OxoMforKinases = 0 uM; all_IP3 = (IP3_C + IP3_LibraVIII_C + IP3_PH_YFP_C) uM; r_FDH = 1 1; r_Palk = 0 1; perms2pers = 1000 s-1; uM2nM = 1000 uM-1
removeuM = 1 uM-1; qKT = -40.5898; VSP_conc = 1.6 1; Vstep = 0.16 V; Vhold = -0.1 V; Vcommand = 0.16 V

This is Kruse_Kohout_Hille_CiVSP (Virtual Cell model, repository virtualcell/vcdb).



cloned from 'FalkenburgerDicksonHille2013' owned by user hillelab
cloned from 'FDH2011' owned by user bfalken
model published as Falkenburger, Jensen, Hille, Journal of General Physiology, Feb. 2010. 
Application of Oxo-M is from t=100-130 s.
Activation of VSP is from t =100-102 s.